# GlaR regulon

Organism: Escherichia coli K-12 MG1655
Source: RegulonDB 14.5
Regulator type: transcription factor
Targets: 120 genes (44 activated, 76 repressed, 0 both)
Site symmetry: inverted-repeat
Sequences: binding site in capitals, flanks in lower case

The transcription factor CsiR, for "Carbon starvation induced Regulator," was initially identified as a repressor that controls the transcription of genes involved in the degradation and transport of 4-aminobutyrate (GABA) for utilization as a source of nitrogen . However, CsiR does not appear to respond directly to the presence of GABA , and later reports suggested that it does not affect expression of gabDTP . CsiR represses transcription from the csiD promoter during stationary phase . Currently, no DNA-binding sites for this regulator have been reported in the literature . csiR expression is induced at stationary phase, but is not autoregulated and not dependent on σS . A csiR mutant (gabC1) has the ability to utilize γ-aminobutyrate (GABA) as the sole source of nitrogen . In an experiment using directed cell evolution of a ΔpanD mutant (containing a damaged CoA biosynthesis pathway), a pathway for β-alanine biosynthesis via uracil degradation emerged.

Regulated transcription units and genes:
- glaH-lhgD-gabDTP (promoter csiDp, sigma38): glaH, glutarate dioxygenase GlaH; lhgD, L-2-hydroxyglutarate dehydrogenase; gabD, succinate-semialdehyde dehydrogenase (NADP+) GabD; gabT, 4-aminobutyrate aminotransferase GabT; gabP, 4-aminobutanoate:H+ symporter
    repressor, site tatgtcgcttTTGTGCGCATTTTtcagaaatgt at -32.0 from the transcription start; strong evidence (binding of purified proteins; gene expression analysis; inferred from expression pattern). PMID 14731280, 30498244
    repressor, site tttttcagaaATGTAGATATTTTtagattatgg at -13.0 from the transcription start; confirmed evidence (automated inference based on sequence pattern discovery; high-throughput chip-seq evidence; binding of purified proteins; gene expression analysis; high-throughput rna-seq evidence; inferred from expression pattern). PMID 14731280, 28061857, 30498244
- yidB: yidB, DUF937 domain-containing protein YidB
    activator, site gaaagcggcgAATATCGATATTTAAtggcgctaac at -247.0 from the first gene; strong evidence (automated inference based on sequence pattern discovery; high-throughput chip-seq evidence; high-throughput rna-seq evidence). PMID 28061857
- smg: smg, DUF494 domain-containing protein Smg
    activator, site gttttgagcgAGAAGATATCTACAAtgccctgcta at 117.0 from the first gene; strong evidence (automated inference based on sequence pattern discovery; high-throughput chip-seq evidence; high-throughput rna-seq evidence). PMID 28061857
- chaA: chaA, Na+/K+:H+ antiporter ChaA
    repressor, site gaacgcttctTTATAGATATCCTGGgcatgagacg at -339.0 from the first gene; strong evidence (automated inference based on sequence pattern discovery; high-throughput chip-seq evidence; high-throughput rna-seq evidence). PMID 28061857
- kdgT: kdgT, 2-dehydro-3-deoxy-D-gluconate:H+ symporter
    repressor, site tattgattaaATGAATGTCTATCTTcgtttccatc at -82.0 from the first gene; strong evidence (automated inference based on sequence pattern discovery; high-throughput chip-seq evidence; high-throughput rna-seq evidence). PMID 28061857
- yehE: yehE, DUF2574 domain-containing protein YehE
    repressor; unrated evidence. PMID 28061857
    repressor, site ataccatttaCATAAATCTACATTAattgatagat at 380.0 from the first gene; strong evidence (automated inference based on sequence pattern discovery; high-throughput chip-seq evidence; high-throughput rna-seq evidence). PMID 28061857
- yadN: yadN, putative fimbrial protein YadN
    activator, site ttatattgcgAATATAAATATTTTCtgaaaatcat at -347.0 from the first gene; strong evidence (automated inference based on sequence pattern discovery; high-throughput chip-seq evidence; high-throughput rna-seq evidence). PMID 28061857
- yfdC: yfdC, inner membrane protein YfdC
    repressor, site cctttggtttTATTATCGTCATTATggcccgccag at 312.0 from the first gene; strong evidence (automated inference based on sequence pattern discovery; high-throughput chip-seq evidence; high-throughput rna-seq evidence). PMID 28061857
- yfjD: yfjD, UPF0053 family inner membrane protein YfjD
    repressor, site cgtggcgtggTTTGTCTATATTGTGctgctgtggg at -154.0 from the first gene; strong evidence (automated inference based on sequence pattern discovery; high-throughput chip-seq evidence; high-throughput rna-seq evidence). PMID 28061857
- rsgA: rsgA, ribosome small subunit-dependent GTPase A
    repressor, site aattgcgtgtATCATAGATGTTTTGcccatcaggg at -38.0 from the first gene; strong evidence (automated inference based on sequence pattern discovery; high-throughput chip-seq evidence; high-throughput rna-seq evidence). PMID 28061857
- orn: orn, oligoribonuclease
    activator, site ccctgatgggCAAAACATCTATGATacacgcaatt at -57.0 from the first gene; strong evidence (automated inference based on sequence pattern discovery; high-throughput chip-seq evidence; high-throughput rna-seq evidence). PMID 28061857
- yjfY: yjfY, DUF1471 domain-containing protein YjfY
    repressor, site accaccaggcCAGAAATATGGACGAtgtgcaaagc at 93.0 from the first gene; strong evidence (automated inference based on sequence pattern discovery; high-throughput chip-seq evidence; high-throughput rna-seq evidence). PMID 28061857
- bdcR: bdcR, putative transcriptional regulator BdcR
    repressor, site ggcgatcaatATCGTCGGCATTTAAttccagggcc at -357.0 from the first gene; strong evidence (automated inference based on sequence pattern discovery; high-throughput chip-seq evidence; high-throughput rna-seq evidence). PMID 28061857
- ygjI: ygjI, putative transporter YgjI
    activator, site tgaagcgattGAAAATATCGACAACattcagcctg at -424.0 from the first gene; strong evidence (automated inference based on sequence pattern discovery; high-throughput chip-seq evidence; high-throughput rna-seq evidence). PMID 28061857
- ybaN: ybaN, DUF454 domain-containing inner membrane protein YbaN
    repressor, site atggtttggcAGCTATCTACGTTTCtggcagaaac at 178.0 from the first gene; strong evidence (automated inference based on sequence pattern discovery; high-throughput chip-seq evidence; high-throughput rna-seq evidence). PMID 28061857
- yqhC: yqhC, DNA-binding transcriptional activator YqhC
    repressor, site ggttgcgtctCAATGTCGATATTTTgcagttacag at 366.0 from the first gene; strong evidence (automated inference based on sequence pattern discovery; high-throughput chip-seq evidence; high-throughput rna-seq evidence). PMID 28061857
- ygiV: ygiV, DNA-binding transcriptional repressor YgiV
    repressor, site acctgacactGGATGTAAACATTATcgatttccca at 24.0 from the first gene; strong evidence (automated inference based on sequence pattern discovery; manually curated inference based on sequence pattern discovery; high-throughput chip-seq evidence; high-throughput rna-seq evidence). PMID 28061857
- ypjA: ypjA, adhesin-like autotransporter YpjA
    repressor, site tcctgaatggATTGACTTTTTTATCcaaccacact at -223.0 from the first gene; strong evidence (automated inference based on sequence pattern discovery; high-throughput chip-seq evidence; high-throughput rna-seq evidence). PMID 28061857
- ynaE: ynaE, Rac prophage; uncharacterized protein YnaE
    repressor, site gataaaaactGTTATCTATGTATACttttaaaccc at -396.0 from the first gene; strong evidence (automated inference based on sequence pattern discovery; high-throughput chip-seq evidence; high-throughput rna-seq evidence). PMID 28061857
- yccU: yccU, putative HspQ acetyl donor
    repressor, site tcatacttacTAACATATAGACATAtttcccgctt at -99.0 from the first gene; strong evidence (automated inference based on sequence pattern discovery; high-throughput chip-seq evidence; high-throughput rna-seq evidence). PMID 28061857
- ydcK: ydcK, putative acyltransferase YdcK
    repressor, site aaacgctatgCGCAAATATCGTCTAagtgaagaac at 10.0 from the first gene; strong evidence (automated inference based on sequence pattern discovery; high-throughput chip-seq evidence; high-throughput rna-seq evidence). PMID 28061857
- ydfI: ydfI, putative oxidoreductase YdfI
    repressor, site gctttctatcATTGTAGATAAAAGCtatgccccga at -468.0 from the first gene; strong evidence (automated inference based on sequence pattern discovery; high-throughput chip-seq evidence; high-throughput rna-seq evidence). PMID 28061857
- pdeG: pdeG, putative cyclic di-GMP phosphodiesterase PdeG
    repressor, site tgtttattacCGGTGTCGCTATTTTgaacatccag at 57.0 from the first gene; strong evidence (automated inference based on sequence pattern discovery; high-throughput chip-seq evidence; high-throughput rna-seq evidence). PMID 28061857
- ycgV: ycgV, putative autotransporter adhesin YcgV
    repressor, site accaaaaatgAATATCGATGTTTTTtgctttttct at -411.0 from the first gene; strong evidence (automated inference based on sequence pattern discovery; high-throughput chip-seq evidence; high-throughput rna-seq evidence). PMID 28061857
- ydhS: ydhS, FAD/NAD(P) binding domain-containing protein YdhS
    repressor, site aagtaacaatGAAAAAAATTGCTATtgtgggtgcc at 9.0 from the first gene; strong evidence (automated inference based on sequence pattern discovery; high-throughput chip-seq evidence; high-throughput rna-seq evidence). PMID 28061857
- yodB: yodB, putative cytochrome b561 YodB
    activator, site agcaaagcccCTAAATATATACAATttagcgatca at -511.0 from the first gene; strong evidence (automated inference based on sequence pattern discovery; high-throughput chip-seq evidence; high-throughput rna-seq evidence). PMID 28061857
- chaBC: chaB, putative cation transport regulator ChaB; chaC, glutathione-specific γ-glutamylcyclotransferase
    repressor, site cgtctcatgcCCAGGATATCTATAAagaagcgttc at 69.0 from the first gene; strong evidence (automated inference based on sequence pattern discovery; high-throughput chip-seq evidence; high-throughput rna-seq evidence). PMID 28061857
- alaE: alaE, L-alanine exporter
    activator, site catatcggcaTGTAAAAATCCACAAtgtacaaaaa at -188.0 from the first gene; strong evidence (automated inference based on sequence pattern discovery; high-throughput chip-seq evidence; high-throughput rna-seq evidence). PMID 28061857
- apt: apt, adenine phosphoribosyltransferase
    repressor, site atggtttggcAGCTATCTACGTTTCtggcagaaac at -352.0 from the first gene; strong evidence (automated inference based on sequence pattern discovery; high-throughput chip-seq evidence; high-throughput rna-seq evidence). PMID 28061857
- aroB: aroB, 3-dehydroquinate synthase
    repressor, site tatggagaggATTGTCGTTACTCTCggggaacgta at 16.0 from the first gene; strong evidence (automated inference based on sequence pattern discovery; high-throughput chip-seq evidence; high-throughput rna-seq evidence). PMID 28061857
- aroP: aroP, aromatic amino acid:H+ symporter AroP
    repressor, site taactatgcaCAAATGTAGACTTTAcgtaggaaag at -359.0 from the first gene; strong evidence (automated inference based on sequence pattern discovery; high-throughput chip-seq evidence; high-throughput rna-seq evidence). PMID 28061857
- baeS: baeS, sensor histidine kinase BaeS
    repressor, site atacgcatcaAAATGTAGCTATTTCgcggcgaaaa at -29.0 from the first gene; strong evidence (automated inference based on sequence pattern discovery; high-throughput chip-seq evidence; high-throughput rna-seq evidence). PMID 28061857
- bdcA: bdcA, c-di-GMP-binding biofilm dispersal mediator protein
    activator, site ggccctggaaTTAAATGCCGACGATattgatcgcc at 286.0 from the first gene; strong evidence (automated inference based on sequence pattern discovery; high-throughput chip-seq evidence; high-throughput rna-seq evidence). PMID 28061857
- bssS: bssS, regulator of biofilm formation
    activator, site ccagacaattTATTTCGATATTAGAagcaggaatc at 186.0 from the first gene; strong evidence (automated inference based on sequence pattern discovery; high-throughput chip-seq evidence; high-throughput rna-seq evidence). PMID 28061857
- cadC: cadC, DNA-binding transcriptional activator CadC
    activator, site tagcagggatGAACTTATCGATAATgtctggaaga at 160.0 from the first gene; strong evidence (automated inference based on sequence pattern discovery; high-throughput chip-seq evidence; high-throughput rna-seq evidence). PMID 28061857
- casA: casA, type I-E CRISPR system Cascade subunit CasA
    repressor, site attgttatcaATGACGATAATAAGAccaataacgg at -386.0 from the first gene; strong evidence (automated inference based on sequence pattern discovery; high-throughput chip-seq evidence; high-throughput rna-seq evidence). PMID 28061857
- cysN: cysN, sulfate adenylyltransferase subunit 1
    activator, site atctggctggAAAATATCGACATTGttccgctata at -302.0 from the first gene; strong evidence (automated inference based on sequence pattern discovery; high-throughput chip-seq evidence; high-throughput rna-seq evidence). PMID 28061857
- cysS: cysS, cysteine—tRNA ligase
    repressor, site ttcgcgcgggAAATATGGGTATTATacgcaactca at -49.0 from the first gene; strong evidence (automated inference based on sequence pattern discovery; high-throughput chip-seq evidence; high-throughput rna-seq evidence). PMID 28061857
- dctR: dctR, putative DNA-binding transcriptional regulator DctR
    activator, site tctggagaaaCTGAAAATATCGCTAaaaacgttct at 424.0 from the first gene; strong evidence (automated inference based on sequence pattern discovery; high-throughput chip-seq evidence; high-throughput rna-seq evidence). PMID 28061857
- dinQ: dinQ, membrane toxin DinQ
    repressor, site agccaatgccGTGAATACCGACAATcttctcttcc at 279.0 from the first gene; strong evidence (automated inference based on sequence pattern discovery; high-throughput chip-seq evidence; high-throughput rna-seq evidence). PMID 28061857
- elfC: elfC, putative fimbrial usher protein ElfC
    repressor, site gcgagatgtaTAGAACTCATCGACAacacagcctg at 12.0 from the first gene; strong evidence (automated inference based on sequence pattern discovery; high-throughput chip-seq evidence; high-throughput rna-seq evidence). PMID 28061857
- fhuE: fhuE, ferric coprogen/ferric rhodotorulic acid outer membrane transporter
    repressor, site gctgccgtatATATCGCCATTATTCccatttctgc at -184.0 from the first gene; strong evidence (automated inference based on sequence pattern discovery; high-throughput chip-seq evidence; high-throughput rna-seq evidence). PMID 28061857
- gadW: gadW, DNA-binding transcriptional dual regulator GadW
    repressor, site acctttcctgTTTATCGATGTTTTCtcataagaaa at 354.0 from the first gene; strong evidence (automated inference based on sequence pattern discovery; high-throughput chip-seq evidence; high-throughput rna-seq evidence). PMID 28061857
- gadX: gadX, DNA-binding transcriptional dual regulator GadX
    activator, site gttaatggtgAATATCGCTATTTTAatggcggtga at 80.0 from the first gene; strong evidence (automated inference based on sequence pattern discovery; high-throughput chip-seq evidence; high-throughput rna-seq evidence). PMID 28061857
- gcvA: gcvA, DNA-binding transcriptional dual regulator GcvA
    repressor, site atgatgttgaTGTGGCGATATTTTAtggtcggggc at 432.0 from the first gene; strong evidence (automated inference based on sequence pattern discovery; high-throughput chip-seq evidence; high-throughput rna-seq evidence). PMID 28061857
- gdhA: gdhA, glutamate dehydrogenase
    repressor, site ttgaacaaaaTCCAAAATATCGCCAgatgtcatta at 132.0 from the first gene; strong evidence (automated inference based on sequence pattern discovery; high-throughput chip-seq evidence; high-throughput rna-seq evidence). PMID 28061857
- gltF: gltF, periplasmic protein GltF
    activator, site tattatccttAATTATCTATATATTttcctatttt at -236.0 from the first gene; strong evidence (automated inference based on sequence pattern discovery; high-throughput chip-seq evidence; high-throughput rna-seq evidence). PMID 28061857
- hinT: hinT, purine nucleoside phosphoramidase
    activator, site gcagaaatggGAATAATGGCGATATatacggcagc at -150.0 from the first gene; strong evidence (automated inference based on sequence pattern discovery; high-throughput chip-seq evidence; high-throughput rna-seq evidence). PMID 28061857
- htrE: htrE, putative fimbrial usher protein HtrE
    activator, site tcaacgtctgGATATAGACGTTCCTcaagcctggg at 451.0 from the first gene; strong evidence (automated inference based on sequence pattern discovery; high-throughput chip-seq evidence; high-throughput rna-seq evidence). PMID 28061857
- idnD: idnD, L-idonate 5-dehydrogenase
    activator, site ctgcgacattTTATCTATATTTTTGgctggatgaa at -343.0 from the first gene; strong evidence (automated inference based on sequence pattern discovery; high-throughput chip-seq evidence; high-throughput rna-seq evidence). PMID 28061857
- idnK: idnK, D-gluconate kinase, thermosensitive
    repressor, site ttcatccagcCAAAAATATAGATAAaatgtcgcag at 126.0 from the first gene; strong evidence (automated inference based on sequence pattern discovery; high-throughput chip-seq evidence; high-throughput rna-seq evidence). PMID 28061857
- inaA: inaA, putative lipopolysaccharide kinase InaA
    repressor, site ataaggcagtAAAATTTCTTAATAAagagtaatgt at -477.0 from the first gene; strong evidence (automated inference based on sequence pattern discovery; high-throughput chip-seq evidence; high-throughput rna-seq evidence). PMID 28061857
- kdsA: kdsA, 3-deoxy-D-manno-octulosonate 8-phosphate synthase
    activator, site tgctgcattaATTAATCGACATTTTactcaagatt at -29.0 from the first gene; strong evidence (automated inference based on sequence pattern discovery; high-throughput chip-seq evidence; high-throughput rna-seq evidence). PMID 28061857
- ldcC: ldcC, lysine decarboxylase 2
    repressor, site ctggggcaggCGGAAGATATCGCCAttcgtatgcg at 335.0 from the first gene; strong evidence (automated inference based on sequence pattern discovery; high-throughput chip-seq evidence; high-throughput rna-seq evidence). PMID 28061857
- lsrG: lsrG, (4S)-4-hydroxy-5-phosphonooxypentane-2,3-dione isomerase
    activator, site ggaacccctcTTTATATCTACACTTttccgctgaa at 374.0 from the first gene; strong evidence (automated inference based on sequence pattern discovery; high-throughput chip-seq evidence; high-throughput rna-seq evidence). PMID 28061857
- mglA: mglA, D-galactose/methyl-galactoside ABC transporter ATP binding subunit
    repressor, site acggtgcaggAAAATCGACATTATTaaaatgcctg at 159.0 from the first gene; strong evidence (automated inference based on sequence pattern discovery; high-throughput chip-seq evidence; high-throughput rna-seq evidence). PMID 28061857
- mrdA: mrdA, peptidoglycan DD-transpeptidase MrdA
    repressor, site aatgatgccgGAGAAAGTCGATAACgtgcagcaaa at 283.0 from the first gene; strong evidence (automated inference based on sequence pattern discovery; high-throughput chip-seq evidence; high-throughput rna-seq evidence). PMID 28061857
- murD: murD, UDP-N-acetylmuramoyl-L-alanine—D-glutamate ligase
    activator, site gattatcaggGTAAAAATGTCGTCAttatcggcct at 23.0 from the first gene; strong evidence (automated inference based on sequence pattern discovery; high-throughput chip-seq evidence; high-throughput rna-seq evidence). PMID 28061857
- nlpA: nlpA, lipoprotein-28
    repressor, site aaactgacaaCACATCATCTACGGAcaggggccgc at 20.0 from the first gene; strong evidence (automated inference based on sequence pattern discovery; high-throughput chip-seq evidence; high-throughput rna-seq evidence). PMID 28061857
- oxc: oxc, oxalyl-CoA decarboxylase
    repressor, site cagccacataTTTTCGATATTTTTGctgaaatcga at -384.0 from the first gene; strong evidence (automated inference based on sequence pattern discovery; high-throughput chip-seq evidence; high-throughput rna-seq evidence). PMID 28061857
- pdhR: pdhR, DNA-binding transcriptional dual regulator PdhR
    activator, site ctttcctacgTAAAGTCTACATTTGtgcatagtta at -182.0 from the first gene; strong evidence (automated inference based on sequence pattern discovery; high-throughput chip-seq evidence; high-throughput rna-seq evidence). PMID 28061857
- pdxA: pdxA, 4-hydroxythreonine-4-phosphate dehydrogenase
    repressor, site ctggatacccGTAATGTCGATAAAAccgacgctgc at -129.0 from the first gene; strong evidence (automated inference based on sequence pattern discovery; high-throughput chip-seq evidence; high-throughput rna-seq evidence). PMID 28061857
- phoH: phoH, ATP-binding protein PhoH
    repressor, site tgcgcgtagcCGTTTTTCGGCATTTtatccaaaag at 157.0 from the first gene; strong evidence (automated inference based on sequence pattern discovery; high-throughput chip-seq evidence; high-throughput rna-seq evidence). PMID 28061857
- pliG: pliG, inhibitor of g-type lysozyme
    activator, site aactaaaaaaTATAACGTCGATATTcaaattaagt at 382.0 from the first gene; strong evidence (automated inference based on sequence pattern discovery; high-throughput chip-seq evidence; high-throughput rna-seq evidence). PMID 28061857
- ppiB: ppiB, peptidyl-prolyl cis-trans isomerase B
    activator, site tgagttgcgtATAATACCCATATTTcccgcgcgaa at -125.0 from the first gene; strong evidence (automated inference based on sequence pattern discovery; high-throughput chip-seq evidence; high-throughput rna-seq evidence). PMID 28061857
- ppx: ppx, exopolyphosphatase
    repressor, site gggtactggaCATCATCGACATATTgttcagcgat at -148.0 from the first gene; strong evidence (automated inference based on sequence pattern discovery; high-throughput chip-seq evidence; high-throughput rna-seq evidence). PMID 28061857
- priC: priC, replication restart protein PriC
    activator, site gtttctgccaGAAACGTAGATAGCTgccaaaccat at -248.0 from the first gene; strong evidence (automated inference based on sequence pattern discovery; high-throughput chip-seq evidence; high-throughput rna-seq evidence). PMID 28061857
- prmC: prmC, protein-(glutamine-N5) methyltransferase
    repressor, site catctggcgaTCAAAAATATCCACAttctgcaaag at 479.0 from the first gene; strong evidence (automated inference based on sequence pattern discovery; high-throughput chip-seq evidence; high-throughput rna-seq evidence). PMID 28061857
- rfbB: rfbB, dTDP-glucose 4,6-dehydratase 1
    activator, site ggatagtgttGTTAATGTCGATAAAttaacgtacg at 91.0 from the first gene; strong evidence (automated inference based on sequence pattern discovery; high-throughput chip-seq evidence; high-throughput rna-seq evidence). PMID 28061857
- rhsD: rhsD, protein RhsD
    repressor, site aagtttatgtGAAAAATATATAAATacattagctg at -90.0 from the first gene; strong evidence (automated inference based on sequence pattern discovery; high-throughput chip-seq evidence; high-throughput rna-seq evidence). PMID 28061857
- rpiB: rpiB, allose-6-phosphate isomerase / ribose-5-phosphate isomerase B
    activator, site cagagcgtacTGATTATCCACATTAcgccagtcaa at 129.0 from the first gene; strong evidence (automated inference based on sequence pattern discovery; high-throughput chip-seq evidence; high-throughput rna-seq evidence). PMID 28061857
- rpsF: rpsF, 30S ribosomal subunit protein S6
    activator, site gctttgcacaTCGTCCATATTTCTGgcctggtggt at -420.0 from the first gene; strong evidence (automated inference based on sequence pattern discovery; high-throughput chip-seq evidence; high-throughput rna-seq evidence). PMID 28061857
- rssB: rssB, regulator of RpoS
    repressor, site cctgtttgccCGCAAATATCTACGCttgatttcca at -197.0 from the first gene; strong evidence (automated inference based on sequence pattern discovery; high-throughput chip-seq evidence; high-throughput rna-seq evidence). PMID 28061857
- safA: safA, two-component system connector SafA
    activator, site aataccattaAAAAATATCTACAATgcactaacat at 454.0 from the first gene; strong evidence (automated inference based on sequence pattern discovery; high-throughput chip-seq evidence; high-throughput rna-seq evidence). PMID 28061857
- sgcC: sgcC, putative PTS enzyme IIC component SgcC
    repressor, site caaaacgatgAACGTCGATATTTACaattactggc at 352.0 from the first gene; strong evidence (automated inference based on sequence pattern discovery; high-throughput chip-seq evidence; high-throughput rna-seq evidence). PMID 28061857
- tam: tam, trans-aconitate 2-methyltransferase
    repressor, site ggaacccctcTTTATATCTACACTTttccgctgaa at 27.0 from the first gene; strong evidence (automated inference based on sequence pattern discovery; high-throughput chip-seq evidence; high-throughput rna-seq evidence). PMID 28061857
- tar: tar, methyl-accepting chemotaxis protein Tar
    repressor, site gaactgattgATTATCTAGATTATGgcaatactgg at 422.0 from the first gene; strong evidence (automated inference based on sequence pattern discovery; high-throughput chip-seq evidence; high-throughput rna-seq evidence). PMID 28061857
- tehA: tehA, tellurite resistance protein
    repressor, site gttcttcactTAGACGATATTTGCGcatagcgttt at -134.0 from the first gene; strong evidence (automated inference based on sequence pattern discovery; high-throughput chip-seq evidence; high-throughput rna-seq evidence). PMID 28061857
- ttdA: ttdA, L(+)-tartrate dehydratase subunit α
    repressor, site aagttgacagAGATTGTCGCTAACTttaccgccat at 53.0 from the first gene; strong evidence (automated inference based on sequence pattern discovery; high-throughput chip-seq evidence; high-throughput rna-seq evidence). PMID 28061857
- ttdR: ttdR, DNA-binding transcriptional activator Dan
    repressor, site atggcggtaaAGTTAGCGACAATCTctgtcaactt at -260.0 from the first gene; strong evidence (automated inference based on sequence pattern discovery; high-throughput chip-seq evidence; high-throughput rna-seq evidence). PMID 28061857
- ycbU: ycbU, putative fimbrial protein YcbU
    repressor, site aaaagtgcatTACAAAATATTCATAttggtgattt at 155.0 from the first gene; strong evidence (automated inference based on sequence pattern discovery; high-throughput chip-seq evidence; high-throughput rna-seq evidence). PMID 28061857
- ycbV: ycbV, putative fimbrial protein YcbV
    repressor, site aaaagtgcatTACAAAATATTCATAttggtgattt at -395.0 from the first gene; strong evidence (automated inference based on sequence pattern discovery; high-throughput chip-seq evidence; high-throughput rna-seq evidence). PMID 28061857
- csgI: csgI, curli synthesis inhibitor
    repressor, site aagcgggaaaTATGTCTATATGTTAgtaagtatga at -74.0 from the first gene; strong evidence (automated inference based on sequence pattern discovery; high-throughput chip-seq evidence; high-throughput rna-seq evidence). PMID 28061857
- ycgJ: ycgJ, PF05666 family protein YcgJ
    repressor, site acttaatttgAATATCGACGTTATAttttttagtt at 490.0 from the first gene; strong evidence (automated inference based on sequence pattern discovery; high-throughput chip-seq evidence; high-throughput rna-seq evidence). PMID 28061857
- ycgY: ycgY, uncharacterized protein YcgY
    activator, site attcagaaaaTAAATATTTTAGACAgtagccagtc at 20.0 from the first gene; strong evidence (automated inference based on sequence pattern discovery; high-throughput chip-seq evidence; high-throughput rna-seq evidence). PMID 28061857
- ychQ: ychQ, SirB family protein YchQ
    activator, site catctggcgaTCAAAAATATCCACAttctgcaaag at -351.0 from the first gene; strong evidence (automated inference based on sequence pattern discovery; high-throughput chip-seq evidence; high-throughput rna-seq evidence). PMID 28061857
- yciU: yciU, DUF440 domain-containing protein YciU
    repressor, site agatggtgaaATCAACGATGTTTTTgcccgcattc at 259.0 from the first gene; strong evidence (automated inference based on sequence pattern discovery; high-throughput chip-seq evidence; high-throughput rna-seq evidence). PMID 28061857
- ycjP: ycjP, putative ABC transporter membrane subunit YcjP
    repressor, site acgctggagcATTACGTCGACATTTttaacccgat at 179.0 from the first gene; strong evidence (automated inference based on sequence pattern discovery; high-throughput chip-seq evidence; high-throughput rna-seq evidence). PMID 28061857
- ydeO: ydeO, DNA-binding transcriptional dual regulator YdeO
    activator, site aataccattaAAAAATATCTACAATgcactaacat at 182.0 from the first gene; strong evidence (automated inference based on sequence pattern discovery; high-throughput chip-seq evidence; high-throughput rna-seq evidence). PMID 28061857
- ydfK: ydfK, Qin prophage; cold shock protein YdfK
    activator, site aaactgttatCTATGTATACTTTTAaacccaatcc at -391.0 from the first gene; strong evidence (automated inference based on sequence pattern discovery; high-throughput chip-seq evidence; high-throughput rna-seq evidence). PMID 28061857
- yeaE: yeaE, methylglyoxal reductase YeaE
    repressor, site ggatcacctaCAAATTCTGATAATGcatctttcca at -92.0 from the first gene; strong evidence (automated inference based on sequence pattern discovery; high-throughput chip-seq evidence; high-throughput rna-seq evidence). PMID 28061857
- yehD: yehD, putative fimbrial protein YehD
    activator, site ataccatttaCATAAATCTACATTAattgatagat at -194.0 from the first gene; strong evidence (automated inference based on sequence pattern discovery; high-throughput chip-seq evidence; high-throughput rna-seq evidence). PMID 28061857
- yehS: yehS, DUF1456 domain-containing protein YehS
    activator, site aggcctcatgCTAAGTAACGATATTctgcgcagcg at 10.0 from the first gene; strong evidence (automated inference based on sequence pattern discovery; high-throughput chip-seq evidence; high-throughput rna-seq evidence). PMID 28061857
- yfbN: yfbN, uncharacterized protein YfbN
    activator, site cattagcagaTAAATAGTGACAATTccatacgtat at -140.0 from the first gene; strong evidence (automated inference based on sequence pattern discovery; high-throughput chip-seq evidence; high-throughput rna-seq evidence). PMID 28061857
- yfbO: yfbO, uncharacterized protein YfbO
    activator, site atacgtatggAATTGTCACTATTTAtctgctaatg at -69.0 from the first gene; strong evidence (automated inference based on sequence pattern discovery; high-throughput chip-seq evidence; high-throughput rna-seq evidence). PMID 28061857
- hxpA: hxpA, hexitol phosphatase A
    repressor, site tgccgcactaTCATCGACATTATGGagatgtatca at -314.0 from the first gene; strong evidence (automated inference based on sequence pattern discovery; high-throughput chip-seq evidence; high-throughput rna-seq evidence). PMID 28061857
- yfbU: yfbU, PF03887 family protein YfbU
    activator, site tgccgcactaTCATCGACATTATGGagatgtatca at 191.0 from the first gene; strong evidence (automated inference based on sequence pattern discovery; high-throughput chip-seq evidence; high-throughput rna-seq evidence). PMID 28061857
- yfcO: yfcO, DUF2544 domain-containing protein YfcO
    repressor, site tggctaccatCAAAATATCAACAAAgcaagttgtc at 274.0 from the first gene; strong evidence (automated inference based on sequence pattern discovery; high-throughput chip-seq evidence; high-throughput rna-seq evidence). PMID 28061857
- yfcV: yfcV, putative fimbrial protein YfcV
    activator, site gtgtttatatATTATATCGACAAAAgcgggttaat at -368.0 from the first gene; strong evidence (automated inference based on sequence pattern discovery; high-throughput chip-seq evidence; high-throughput rna-seq evidence). PMID 28061857
- yfdV: yfdV, putative transport protein YfdV
    activator, site ttgaaacgatTTGTCGATATAACCTgccggtgacg at -378.0 from the first gene; strong evidence (automated inference based on sequence pattern discovery; high-throughput chip-seq evidence; high-throughput rna-seq evidence). PMID 28061857
- yfiL: yfiL, DUF2799 domain-containing lipoprotein YfiL
    repressor, site tgagcattctGAAAAAATATCGATGcatttcgagc at 476.0 from the first gene; strong evidence (automated inference based on sequence pattern discovery; high-throughput chip-seq evidence; high-throughput rna-seq evidence). PMID 28061857
- dgcN: dgcN, diguanylate cyclase DgcN
    repressor, site agaaaaatgaTGGATAACGATAATTctcttaataa at 11.0 from the first gene; strong evidence (automated inference based on sequence pattern discovery; high-throughput chip-seq evidence; high-throughput rna-seq evidence). PMID 28061857
- yfiR: yfiR, DUF4154 domain-containing protein YfiR
    repressor, site tgagcattctGAAAAAATATCGATGcatttcgagc at -39.0 from the first gene; strong evidence (automated inference based on sequence pattern discovery; high-throughput chip-seq evidence; high-throughput rna-seq evidence). PMID 28061857
- ygiW: ygiW, BOF family protein YgiW
    activator, site acctgacactGGATGTAAACATTATcgatttccca at 469.0 from the first gene; strong evidence (automated inference based on sequence pattern discovery; manually curated inference based on sequence pattern discovery; high-throughput chip-seq evidence; high-throughput rna-seq evidence). PMID 28061857
- yhcD: yhcD, putative fimbrial usher protein YhcD
    repressor, site acgcgctttgATGAAAATGGCGACAtttgtcttga at 242.0 from the first gene; strong evidence (automated inference based on sequence pattern discovery; high-throughput chip-seq evidence; high-throughput rna-seq evidence). PMID 28061857
- yigG: yigG, inner membrane protein YigG
    activator, site gtccaaataaAAAATAAATATATTCtgaaaaaata at -87.0 from the first gene; strong evidence (automated inference based on sequence pattern discovery; high-throughput chip-seq evidence; high-throughput rna-seq evidence). PMID 28061857
- yihD: yihD, DUF1040 domain-containing protein YihD
    activator, site ttcaggacgaAGATCGTCGACGTTTtgtcgtcaaa at 493.0 from the first gene; strong evidence (automated inference based on sequence pattern discovery; high-throughput chip-seq evidence; high-throughput rna-seq evidence). PMID 28061857
- yihM: yihM, putative TIM barrel domain-containing protein YihM
    repressor, site cgtttttctcTTGGTAATATGGACGataaagaact at 197.0 from the first gene; strong evidence (automated inference based on sequence pattern discovery; high-throughput chip-seq evidence; high-throughput rna-seq evidence). PMID 28061857
- yjdP: yjdP, protein YjdP
    repressor, site cagagcgtacTGATTATCCACATTAcgccagtcaa at -389.0 from the first gene; strong evidence (automated inference based on sequence pattern discovery; high-throughput chip-seq evidence; high-throughput rna-seq evidence). PMID 28061857
- yjjP: yjjP, putative succinate exporter YjjP
    activator, site ggagacatttAAAATATCTACATTAagttgttagg at -401.0 from the first gene; strong evidence (automated inference based on sequence pattern discovery; high-throughput chip-seq evidence; high-throughput rna-seq evidence). PMID 28061857
- yjjQ: yjjQ, DNA-binding transcriptional repressor YjjQ
    repressor, site cctaacaactTAATGTAGATATTTTaaatgtctcc at -218.0 from the first gene; strong evidence (automated inference based on sequence pattern discovery; high-throughput chip-seq evidence; high-throughput rna-seq evidence). PMID 28061857
- ynjH: ynjH, DUF1496 domain-containing protein YnjH
    repressor, site taatgacatcTGGCGATATTTTGGAttttgttcaa at -368.0 from the first gene; strong evidence (automated inference based on sequence pattern discovery; high-throughput chip-seq evidence; high-throughput rna-seq evidence). PMID 28061857
- yobD: yobD, DUF986 domain-containing inner membrane protein YobD
    repressor, site ttaatccgcgTTCGAAATATCGACGatctggaaaa at 410.0 from the first gene; strong evidence (automated inference based on sequence pattern discovery; high-throughput chip-seq evidence; high-throughput rna-seq evidence). PMID 28061857
- ypdC: ypdC, putative AraC-type DNA-binding transcriptional regulator YpdC
    activator, site aaccgtggttTAATAACACCTACATtctgcgactg at -102.0 from the first gene; strong evidence (automated inference based on sequence pattern discovery; high-throughput chip-seq evidence; high-throughput rna-seq evidence). PMID 28061857
- zraR: zraR, DNA-binding transcriptional activator ZraR
    repressor, site aggatgacgcACGATAATATCGATAttctggtggt at 14.0 from the first gene; strong evidence (automated inference based on sequence pattern discovery; high-throughput chip-seq evidence; high-throughput rna-seq evidence). PMID 28061857

Encoded by: glaR
Also called: GlaR; CsiR; YgaE; GabC
Active forms: GlaR
Inactive forms: GlaR-glutarate
Effectors that inactivate it: glutarate
